Pathway: AMP biosynthesis via salvage pathway
Organism: Salmonella choleraesuis (strain SC-B67)

Class: Purine metabolism

Sub-pathway: AMP from ADP
Step 1 of 1: Adenylate kinase, gene adk (SCH_0529), UniProt Q57S76, EC 2.7.4.3
  AMP + ATP = 2 ADP [RHEA:12973]
  Location: Cytoplasm
  Function: Catalyzes the reversible transfer of the terminal phosphate group between ATP and AMP. Plays an important role in cellular energy homeostasis and in adenine nucleotide metabolism.
  Evidence for the pathway: by sequence model

Sub-pathway: AMP from adenine
Step 1 of 1: Adenine phosphoribosyltransferase, gene apt (SCH_0524), UniProt Q57S81, EC 2.4.2.7
  AMP + diphosphate = 5-phospho-alpha-D-ribose 1-diphosphate + adenine [RHEA:16609]
  Location: Cytoplasm
  Function: Catalyzes a salvage reaction resulting in the formation of AMP, that is energically less costly than de novo synthesis.
  Evidence for the pathway: by sequence model
